N-glycan processing (Golgi processing) (Dmel)
GO-CAM causal activity model. Organism: Drosophila melanogaster.
Gene products: Mgat1, alpha-Man-IIa, alpha-Man-Ia, fdl

Steps, upstream to downstream:
1. mannosyl-oligosaccharide 1,2-alpha-mannosidase activity, enabled by alpha-Man-Ia [direct assay: PMID 23979800]
   input: Glycoprotein with the oligosaccharide chain attached by N-glycosyllinkage to protein L-asparagine [FB:FBrf0223118, PMID 23979800]
   occurs in: Golgi membrane [GO_REF:0000024]
   part of: Golgi apparatus N-glycan mannose trimming [PMID 9654102]
   provides input for step 2 (Mgat1 alpha-1,3-mannosylglycoprotein 2-beta-N-acetylglucosaminyltransferase activity) [direct assay: FB:FBrf0223118, PMID 23979800]

2. alpha-1,3-mannosylglycoprotein 2-beta-N-acetylglucosaminyltransferase activity, enabled by Mgat1 [direct assay: PMID 16522637]
   occurs in: Golgi medial cisterna membrane [PMID 22251795]
   part of: Golgi apparatus N-glycan mannose trimming [PMID 16522637]
   provides input for step 3 (alpha-Man-IIa mannosyl-oligosaccharide 1,3-1,6-alpha-mannosidase activity) [direct assay: FB:FBrf0190903, PMID 16522637]

3. mannosyl-oligosaccharide 1,3-1,6-alpha-mannosidase activity, enabled by alpha-Man-IIa [direct assay: PMID 10504337]
   occurs in: Golgi membrane [PMID 10504337]
   part of: Golgi apparatus N-glycan mannose trimming [PMID 24785692]
   provides input for step 4 (fdl beta-N-acetylglucosaminidase activity) [direct assay: FB:FBrf0111467, PMID 10504337]

4. beta-N-acetylglucosaminidase activity, enabled by fdl [direct assay: PMID 1834255]
   occurs in: Golgi apparatus [PMID 16339150]
   part of: Golgi apparatus N-glycan mannose trimming [PMID 24785692]